# GABARAP
Type: protein
Organism: Homo sapiens
Identifier: O95166
Protein name: Gamma-aminobutyric acid receptor-associated protein

Curated causal relations that act on it:
1. ANK3 (Ankyrin-3) up-regulates the activity of GABARAP by binding.
  Evidence (PMID 30504823; Mus musculus, pyramidal neuron): Importantly, the 480 kDa ankyrin-G isoform has also been shown to stabilize GABAergic synapses on the soma and AIS of excitatory pyramidal neurons by interacting with the GABAA receptor-associated protein (GABARAP) to inhibit GABAA receptor endocytosis
2. ATG3 (Ubiquitin-like-conjugating enzyme ATG3) up-regulates the activity of GABARAP by binding.
  Evidence (PMID 16303767; in vitro): Three human atg8 (hatg8) homologs, lc3, gabarap, and gate-16, have been characterized as modifiers in reactions mediated by hatg7 (an e1-like enzyme) and hatg3 (an e2-like enzyme)
3. NBR1 (Next to BRCA1 gene 1 protein) up-regulates GABARAP by binding.
  Evidence (PMID 19250911; Homo sapiens, HEK-293 cell): We performed glutathione s-transferase (gst) pull-down assays using extracts from hek293 cells overexpressing an ha-tagged nbr1(d50r) mutant, which lacks the ability to bind p62 (lamark et al., 2003) (figures s1a and s1b, available online), and gst fusions of six human atg8 homologs: gabarap, gabarapl1, gabarapl2, lc3a, lc3b, and lc3c. Indeed, nbr1 interacted with all these members of the mammalian atg8 protein family
4. TP53INP1 (Tumor protein p53-inducible nuclear protein 1) up-regulates GABARAP by binding.
  Evidence (PMID 22421968; Homo sapiens): Tp53inp1 is also able to interact with atg8-family proteins
5. ULK1 (Serine/threonine-protein kinase ULK1) up-regulates GABARAP by binding.
  Evidence (PMID 11146101; Homo sapiens, HeLa cell, neuron, brain): N-terminal proline/serine rich (ps) domain of ulk1 (amino acid 287-416) is required for ulk1-gate-16 and ulk1-gabarap protein interactions
6. O-phosphoethanolamine (small molecule) up-regulates GABARAP by chemical activation.
  Evidence (PMID 16303767; Homo sapiens): Three human atg8 (hatg8) homologs, lc3, gabarap, and gate-16, have been characterized as modifiers in reactions mediated by hatg7 (an e1-like enzyme) and hatg3 (an e2-like enzyme)
7. ATG4B (Cysteine protease ATG4B) up-regulates the activity of GABARAP by cleavage.
  Evidence (PMID 16303767; in vitro): In vivo and in vitro biochemical analyses have shown that human atg4b is an authentic cysteine protease essential for cleavage of the c terminus of each atg8 homolog to expose the c-terminal gly
8. WDFY3 (WD repeat and FYVE domain-containing protein 3) destabilizes GABARAP by binding.
  Evidence (PMID 24668264; Homo sapiens, HeLa cell): Here, we show that ALFY binds selectively to LC3C and the GABARAPs through a LIR in its WD40 domain. Binding of ALFY to GABARAP is indispensable for its recruitment to LC3B-positive structures and, thus, for the clearance of certain p62 structures by autophagy.